Organism: Streptococcus equi subsp. zooepidemicus (strain H70)

Member: D-alanyl carrier protein, gene dltC (SZO_06960), UniProt C0MDC9
  Location: Cytoplasm
  Function: Carrier protein involved in the D-alanylation of lipoteichoic acid (LTA). The loading of thioester-linked D-alanine onto DltC is catalyzed by D-alanine--D-alanyl carrier protein ligase DltA. The DltC-carried D-alanyl group is further transferred to cell membrane phosphatidylglycerol (PG) by forming an ester bond, probably catalyzed by DltD. D-alanylation of LTA plays an important role in modulating the properties of the cell wall in Gram-positive bacteria, influencing the net charge of the cell wall.
  Evidence for the pathway: by sequence model

Pathway: lipoteichoic acid biosynthesis (cell wall biogenesis) in Streptococcus equi subsp. zooepidemicus (strain H70).
